Regulation of ossification during fin regeneration enabled by il11ra Drer
GO-CAM causal activity model. Organism: Danio rerio.

Activities:
1. activity of il11ra [PMID 38736327]
   is causally upstream of or within fin regeneration [PMID 38736327]
2. activity of il11ra [PMID 38736327]
   is causally upstream of or within ossification involved in bone remodeling [PMID 38736327]
3. activity of kcnk5b [PMID 38736327]
   is causally upstream of or within fin regeneration [PMID 38736327]
4. activity of kcnk5b [PMID 38736327]
   is causally upstream of or within ossification involved in bone remodeling [PMID 38736327]

Gene products: il11ra, kcnk5b